Nicotinamide Adenine Dinucleotide (NAD) Metabolism as a Relevant Target in Cancer
Nicotinamide Adenine Dinucleotide (NAD) Metabolism as a Relevant Target in Cancer. Lola E. Navas, et al. Cells. 2022 Sep;11(17):2627. PMC9454445, F2

Different pathways in NAD+ metabolism. De novo pathway, the Preiss–Handler pathway, the salvage pathway and the nucleoside pathway are responsible for maintaining cellular NAD pools to be used in redox and non-redox reactions.

Candidate Homo sapiens genes, from OCR of the figure and alias matching: QPRT, NAPRT, NADK, NRK, CD38, NAMPT
